Drug: Enclomiphene citrate (USAN)
KEGG drug D10876
Also called: Androxal (TN)

## Properties
Formula: C26H28ClNO. C6H8O7
Exact mass: 597.2129
Mol weight: 598.08

## Efficacy
Gonadotropin stimulant, Estrogen receptor agonist/antagonist

## Class
Antineoplastic
DG01585 Estrogen receptor antagonist

## Comment
trans isomer of Clomiphene citrate
Increase testosterone in men with secondary hypogonadism
